Organism: Homo sapiens
Source: CollecTRI2 (part 2 of 2)
Regulator class: DNA-binding transcription factor
Content: signed links from curated resources and from text mining of abstracts (ExTRI2); counts in brackets are statements of an increase or a decrease

Repressed targets, continued:
- CIITA: ExTRI2 (0 up, 2 down); PMID 27720955
- DAPK1 (death associated protein kinase 1): ExTRI2; PMID 25485502, 34751409
- FKBP4: ExTRI2; PMID 36810730
- MIR141: ExTRI2; PMID 27198154, 27121316
- TMEFF2 (transmembrane protein with EGF like and two follistatin like domains 2): ExTRI2; PMID 15126351
- RELN: ExTRI2, TRRUST, SIGNOR, GEREDB (0 up, 26 down); PMID 19029285, 16113080, 15671176, 30668980, 17065238, 22564440, 28229923, 30397000 and 14 more
- HDAC3: ExTRI2; PMID 22784989
- FN1: ExTRI2 (1 up, 1 down); PMID 25661292, 29805653, 30345838
- DUOX1: ExTRI2; PMID 25485502
- MIR1263: ExTRI2 (0 up, 3 down); PMID 32186933, 36078059
- HACE1 (HECT domain and ankyrin repeat containing E3 ubiquitin protein ligase 1): ExTRI2 (0 up, 2 down); PMID 28584243
- IGF1 (insulin like growth factor 1): ExTRI2 (1 up, 2 down); PMID 37725888, 29422991
- MT1F: GEREDB; PMID 16329111, 12417732
- TGFBR1: ExTRI2; PMID 28893564
- RGS10: ExTRI2, TRRUST (0 up, 4 down); PMID 24475290, 23533674, 24903911
- IL32: ExTRI2, TRRUST, SIGNOR, GEREDB (0 up, 5 down); PMID 20889550
- TNFSF4: ExTRI2; PMID 28074529
- PLAT (plasminogen activator, tissue type): ExTRI2; PMID 24117907
- PLA2R1: ExTRI2; PMID 38212546
- CMTM5: ExTRI2; PMID 17908965
- AGER: ExTRI2; PMID 16801630
- CDC25C: ExTRI2 (0 up, 3 down); PMID 16807237, 15657147
- SLC15A1: ExTRI2 (0 up, 2 down); PMID 34031358
- MIR183: ExTRI2 (0 up, 2 down); PMID 28321157
- PIM1: ExTRI2; PMID 37300695
- SNRPN: ExTRI2 (0 up, 2 down); PMID 22967183, 12586828, 12843456
- HMGA2: ExTRI2 (1 up, 1 down); PMID 32220303, 28502886
- MIR193B: ExTRI2 (0 up, 2 down); PMID 25798837, 31225930, 28882999
- ADARB1: ExTRI2 (0 up, 2 down); PMID 26485095, 31491024
- PTEN: ExTRI2 (2 up, 12 down); PMID 26056945, 29389913, 33323961, 29393420, 25444908, 34313525, 35765066, 21170675 and 11 more
- MIR124-3: ExTRI2 (1 up, 1 down); PMID 31226958
- PTCH1: ExTRI2 (0 up, 2 down); PMID 26257392
- XIAP: ExTRI2; PMID 33634123
- NUPR1: ExTRI2; PMID 34565361
- KIT (KIT proto-oncogene, receptor tyrosine kinase): ExTRI2 (1 up, 1 down); PMID 23891309, 29467020, 23894420
- BECN1: ExTRI2; PMID 27174920, 37871559
- MIR149: ExTRI2 (0 up, 2 down); PMID 33926520
- MIR130A: ExTRI2; PMID 35486848
- CTH: ExTRI2 (0 up, 2 down); PMID 26692478, 26047341
- TIMP3: ExTRI2, TRRUST, DoRothEA_A (0 up, 5 down); PMID 22982189, 29467412, 31624299
- LAMA3: ExTRI2; PMID 31557618
- MIR34A: ExTRI2 (1 up, 11 down); PMID 34481973, 31781245, 28870206, 32659427, 32308683, 25784176
- VHL (von Hippel-Lindau tumor suppressor): ExTRI2; PMID 29137356
- RASSF10: ExTRI2; PMID 33588233
- MIR142: ExTRI2; PMID 37511303
- TRAF3IP2: ExTRI2; PMID 35897085
- FOXP3 (forkhead box P3): ExTRI2, IntAct, SIGNOR, GEREDB, NTNU Curated (1 up, 13 down); PMID 19109157, 32905139, 19454658, 23687305, 17591856, 24944101, 18567616, 29223407 and 6 more
- PCDH7: ExTRI2; PMID 31872382
- ALDH1A2: ExTRI2; PMID 31615043, 35388759
- CEBPD: ExTRI2 (0 up, 2 down); PMID 29120412
- PPARGC1A: ExTRI2; PMID 35489443
- ASIC1: ExTRI2 (1 up, 3 down); PMID 36852448
- LOX: ExTRI2; PMID 21148317
- RECK: ExTRI2, NTNU Curated (0 up, 4 down); PMID 17443689, 21167264, 25517920, 16951151
- NANOG: ExTRI2 (2 up, 4 down); PMID 37272433, 28094306, 32154082, 35809177, 28805244, 21406692, 23300728
- MYOD1: ExTRI2; PMID 34824202
- FAS-AS1: ExTRI2; PMID 32088430
- AQP5 (aquaporin 5): ExTRI2 (1 up, 2 down); PMID 29620185
- DYRK2: ExTRI2 (1 up, 2 down); PMID 32236621
- RARB: ExTRI2 (0 up, 3 down); PMID 36214504, 22901195, 14528273, 24924415, 28926119
- BMP2: ExTRI2, TRRUST (0 up, 2 down); PMID 21551187
- PRSS8: ExTRI2 (1 up, 1 down); PMID 32348690
- HOXB4: ExTRI2 (0 up, 2 down); PMID 20501800
- SMAD7: ExTRI2 (0 up, 2 down); PMID 24211420, 31898747
- CYP1A1: ExTRI2 (2 up, 2 down); PMID 17682057, 17707923, 32986415
- RGS9BP: ExTRI2; PMID 24903911
- CORO1A: ExTRI2; PMID 27251626, 12843456
- WNT5A: ExTRI2; PMID 28100769
- MIR328: ExTRI2; PMID 27448984
- OGG1: ExTRI2 (1 up, 1 down); PMID 27995963, 22112500, 22064374, 36098921
- IL3: ExTRI2, TRRUST (1 up, 3 down); PMID 15735013, 24300456, 17891169
- KIR2DL4: ExTRI2 (0 up, 2 down); PMID 19628706, 18586981, 19394279
- APP: ExTRI2 (0 up, 2 down); PMID 26492244
- SPP1: ExTRI2; PMID 33996808
- PHACTR2: ExTRI2; PMID 35307730
- PLAU: ExTRI2; PMID 15618232
- SDHB: ExTRI2; PMID 37449973
- PRAME: ExTRI2; PMID 27322684
- KCNA2: ExTRI2 (0 up, 3 down); PMID 31182635
- ADAMTS5: ExTRI2; PMID 38149721
- SALL4: ExTRI2 (1 up, 1 down); PMID 35613022, 34597139
- TP53I3: ExTRI2 (0 up, 2 down); PMID 24006445
- ACAT1: ExTRI2; PMID 37291182
- SLC22A2: ExTRI2; PMID 36076515
- TRAF6: ExTRI2 (0 up, 3 down); PMID 30707290, 35804015
- CXCL9: ExTRI2; PMID 37055433
- PLAGL1: ExTRI2; PMID 35763656
- NCOA1: ExTRI2; PMID 35339471
- TNFSF9: ExTRI2; PMID 28074529, 26458736
- MFN2 (mitofusin 2): ExTRI2; PMID 30922813, 31104361
- TNFRSF1A (TNF receptor superfamily member 1A): ExTRI2; PMID 32808710
- DRD3: ExTRI2; PMID 26802971
- EI24 (EI24 autophagy associated transmembrane protein): ExTRI2 (0 up, 3 down); PMID 34801707
- RPRM: ExTRI2 (0 up, 2 down); PMID 35549646
- RUNX2: ExTRI2 (0 up, 2 down); PMID 33751901, 31827676
- FBXO32: ExTRI2 (1 up, 1 down); PMID 37782699
- DAXX: ExTRI2; PMID 26097870
- NANOS2: ExTRI2 (1 up, 1 down); PMID 37477477
- HDAC1 (histone deacetylase 1): ExTRI2, TRRUST (1 up, 1 down); PMID 24475290, 33596966, 12646234
- IGF1R: ExTRI2 (1 up, 1 down); PMID 36547818, 29559746, 22935141
- ZFP36: ExTRI2; PMID 36422840
- AR: ExTRI2, NTNU Curated (0 up, 5 down); PMID 21966451
- MSH4 (mutS homolog 4): ExTRI2; PMID 24434851
- FAS: ExTRI2, NTNU Curated (0 up, 2 down); PMID 17960246, 23103563, 26458736
- WWOX (WW domain containing oxidoreductase): ExTRI2; PMID 31058319, 23618899
- SYK: ExTRI2 (0 up, 2 down); PMID 36889573
- TET2: ExTRI2; PMID 32105160
- MAGEA1: ExTRI2 (0 up, 2 down); PMID 16497664, 16715135
- CHD5: ExTRI2; PMID 32990229
- C1QTNF9: ExTRI2 (0 up, 2 down); PMID 37945738
- ACSM5: ExTRI2; PMID 34593020
- BMAL1: ExTRI2; PMID 32078488
- IL5: ExTRI2; PMID 15383570
- PITX2: ExTRI2; PMID 24903911
- ZBTB16: ExTRI2 (1 up, 1 down); PMID 37477477
- CASP3: ExTRI2; PMID 37751122
- ATF7: ExTRI2 (0 up, 2 down); PMID 37870216
- CCL2: ExTRI2; PMID 23593564, 33253790
- MIR5093: ExTRI2 (0 up, 2 down); PMID 37386587, 36865240
- MIR200C: ExTRI2; PMID 27198154
- MALAT1: ExTRI2 (0 up, 2 down); PMID 37548553, 34565361
- ID1: ExTRI2; PMID 27752090
- PTPN12: ExTRI2; PMID 25817229
- ANO1: ExTRI2 (0 up, 2 down); PMID 33842002
- MT1G (metallothionein 1G): ExTRI2; PMID 35550167
- NPHS1: ExTRI2; PMID 30948420
- PDLIM4: ExTRI2; PMID 29137356
- NGF: ExTRI2 (1 up, 3 down); PMID 30229399
- MIR200B: ExTRI2; PMID 28615992
- PPARG (peroxisome proliferator activated receptor gamma): ExTRI2 (0 up, 4 down); PMID 27530451, 25661292, 36506533, 37832237, 31239244
- PADI4: ExTRI2; PMID 32561201
- ACE: ExTRI2; PMID 21364323
- APC: ExTRI2 (0 up, 2 down); PMID 22943463, 27501331, 20723290, 16174748
- CALB1 (calbindin 1): ExTRI2; PMID 28398586
- PTGS1: ExTRI2; PMID 28484495
- ZEB2: ExTRI2; PMID 27659015, 30353102, 26199140
- FOXP1: ExTRI2; PMID 32951006
- CYP17A1: ExTRI2; PMID 32084696
- BCL2L10: ExTRI2; PMID 30470842
- BCL2L11: ExTRI2 (0 up, 2 down); PMID 23394612, 19557159, 25389112
- KDR (kinase insert domain receptor): ExTRI2 (0 up, 2 down); PMID 32636303
- SLC6A3: ExTRI2; PMID 25963949
- CCR2: ExTRI2; PMID 36984898
- TNFRSF10B: ExTRI2, TRRUST (0 up, 3 down); PMID 20398055
- ACHE: ExTRI2; PMID 26299326
- PCDH10: ExTRI2 (0 up, 3 down); PMID 37147733, 16247458, 33527791
- HNF4A: ExTRI2 (0 up, 2 down); PMID 28470094, 35550144
- BCL6: ExTRI2 (0 up, 4 down); PMID 32062068
- MIR211: ExTRI2; PMID 27237979
- APLNR (apelin receptor): ExTRI2; PMID 37167781
- SOD3: ExTRI2 (1 up, 2 down); PMID 35866603, 28584398, 18310117
- MSH2: ExTRI2, TRRUST, DoRothEA_A (2 up, 5 down); PMID 16473673, 32211850, 22112500
- NR4A3: ExTRI2 (0 up, 2 down); PMID 35747513
- HPRT1 (hypoxanthine phosphoribosyltransferase 1): ExTRI2; PMID 9738504, 22722331
- NF2: ExTRI2 (1 up, 1 down); PMID 26840621, 28764788
- PAK6: ExTRI2 (0 up, 2 down); PMID 29912614, 29117290, 29551912
- PARP1: ExTRI2 (0 up, 2 down); PMID 35962139, 22265868
- MIR125B1 (microRNA 125b-1): ExTRI2; PMID 29581862
- LATS2: ExTRI2 (1 up, 2 down); PMID 31097223, 31746077
- SIGLEC7 (sialic acid binding Ig like lectin 7): ExTRI2; PMID 32027025
- ITGA1: ExTRI2; PMID 32813746
- MAGEA4: ExTRI2; PMID 23530769
- SFRP2: ExTRI2 (0 up, 6 down); PMID 36327957, 30345838, 24924415, 29772439, 27720921
- TP73: ExTRI2 (0 up, 2 down); PMID 34897340, 23201574, 27533450
- SOCS3: ExTRI2 (1 up, 18 down); PMID 23335796, 26847351, 37695661, 30470842, 36812959, 26047583, 24599782, 24464786 and 5 more
- UBE2V2: ExTRI2; PMID 29120412
- MMP3: ExTRI2; PMID 16516860
- SLC22A3: ExTRI2; PMID 36254631
- CDKN1B (cyclin dependent kinase inhibitor 1B): ExTRI2 (0 up, 2 down); PMID 31154022, 30926883
- PYCARD (PYD and CARD domain containing): ExTRI2 (1 up, 2 down); PMID 31086376, 11733524, 37199639, 26784358
- MIR15B: ExTRI2; PMID 27195958
- OCLN: ExTRI2; PMID 33416135
- RGS7: ExTRI2; PMID 24903911
- IL13RA2: ExTRI2; PMID 37345109
- TRAF1: ExTRI2 (0 up, 2 down); PMID 35815528, 34749775
- SRD5A2: ExTRI2; PMID 25700986
- STAT1 (signal transducer and activator of transcription 1): ExTRI2 (0 up, 4 down); PMID 18649362, 34522170, 37524226, 35646715
- OTUD4: ExTRI2; PMID 14559786
- POLG: ExTRI2; PMID 35489443
- VWC2: ExTRI2 (0 up, 2 down); PMID 36353938
- WIF1: ExTRI2 (1 up, 4 down); PMID 37786775, 23939044, 37397420, 29693707, 16501252, 34893108, 18701434, 31217782
- CDKN1A: ExTRI2, NTNU Curated (3 up, 18 down); PMID 21868513, 33212300, 35880568, 24434851, 37356504, 31154022, 19056828, 21472302 and 19 more
- STEAP1: ExTRI2; PMID 34833128
- FOXO3: ExTRI2 (0 up, 5 down); PMID 31296961, 35569307
- TJP1: ExTRI2 (0 up, 3 down); PMID 33251332, 36343560, 33416135
- CXCL8: ExTRI2 (3 up, 3 down); PMID 20378831, 35719957, 30707290, 30952010
- ABCB1: ExTRI2 (1 up, 1 down); PMID 30926883, 35116235, 19484794
- AICDA: ExTRI2 (1 up, 2 down); PMID 21109971, 24457556
- PTGES: ExTRI2; PMID 18049164
- KIF17: ExTRI2; PMID 36089118
- TXNRD2: ExTRI2; PMID 30172102
- CEBPA: ExTRI2; PMID 29147491, 34831209, 24107992
- CDK1: ExTRI2 (0 up, 2 down); PMID 16807237
- VPS26A: ExTRI2; PMID 35297035
- CA9: ExTRI2; PMID 34493285
- HSPB8: ExTRI2; PMID 37523636
- HOXB9: ExTRI2; PMID 35182659
- CXCL12 (C-X-C motif chemokine ligand 12): ExTRI2, NTNU Curated (0 up, 6 down); PMID 17532557, 29735547, 16568088, 18512766
- CLDN3: ExTRI2; PMID 19539327
- CCL20: ExTRI2; PMID 21248725
- EREG: ExTRI2; PMID 17172825, 15746193
- MLH1: ExTRI2 (2 up, 7 down); PMID 16473673, 32211850, 31546260, 21496237, 24649186, 21472302, 32313015
- SLC5A8: ExTRI2 (0 up, 2 down); PMID 23918800, 18661192
- HBG1: ExTRI2 (3 up, 9 down); PMID 23576758, 33227819, 20974210, 24371119, 15534852, 36884303, 15534851, 17916742
- HAS2: ExTRI2; PMID 26589701
- RB1: ExTRI2, TRRUST (0 up, 3 down); PMID 17934516, 30680063, 24838394, 21496237, 28380423
- CBY1: ExTRI2 (0 up, 2 down); PMID 25389112
- KL: ExTRI2 (1 up, 5 down); PMID 35299661, 32908633, 35347248, 22419041, 27766038, 30686068, 30806715
- RGS6: ExTRI2 (0 up, 2 down); PMID 24903911, 28665981
- SLC6A4: ExTRI2; PMID 32446903
- CDX2: ExTRI2 (0 up, 4 down); PMID 37272433, 23408490
- MIR133B: ExTRI2 (0 up, 3 down); PMID 31921641, 37702447
- LGALS7: ExTRI2; PMID 19596268
- ALOX15 (arachidonate 15-lipoxygenase): ExTRI2, GEREDB (0 up, 4 down); PMID 18198215
- MET: ExTRI2 (0 up, 2 down); PMID 31077779
- SCUBE2: ExTRI2; PMID 24213532, 31404982
- ITGAL: ExTRI2; PMID 20223637, 37343653, 23418509, 21192791
- CD276: ExTRI2; PMID 37967200
- FANCF: ExTRI2; PMID 28612587
- GADD45B (growth arrest and DNA damage inducible beta): ExTRI2; PMID 12576480
- GAS5: ExTRI2 (0 up, 2 down); PMID 32008164, 34092613
- TNFSF11: ExTRI2 (0 up, 2 down); PMID 24875904, 32384955
- NQO1: ExTRI2 (1 up, 1 down); PMID 23658110, 20062804
- IFNG: ExTRI2 (0 up, 2 down); PMID 33659270, 30481581, 22277202, 32929219, 15383570
- CNN1: ExTRI2 (1 up, 2 down); PMID 33328585
- RGS5 (regulator of G protein signaling 5): ExTRI2; PMID 24903911
- TJP2 (tight junction protein 2): ExTRI2; PMID 37578083
- MAT2A: ExTRI2; PMID 31058319
- DACT2: ExTRI2; PMID 29199082
- TLR4: ExTRI2; PMID 36339704, 37459905, 30857550
- IGF2R (insulin like growth factor 2 receptor): ExTRI2; PMID 12843456
- DEFB4A: ExTRI2; PMID 21248725
- INPPL1: ExTRI2; PMID 31802101
- SIRT6: ExTRI2 (0 up, 3 down); PMID 37199639, 35246513
- BACE1: ExTRI2 (0 up, 2 down); PMID 30273642, 21843603
- DRD2: ExTRI2; PMID 35865960, 32935231
- SOX17: ExTRI2; PMID 28237397
- SQSTM1 (sequestosome 1): ExTRI2; PMID 33674559
- MIR126: ExTRI2 (1 up, 1 down); PMID 32006662, 36078059
- MIR200A: ExTRI2 (1 up, 1 down); PMID 30785991, 28928895
- ADAM10: ExTRI2; PMID 30926762
- DOK1: ExTRI2; PMID 24809689
- IL1A (interleukin 1 alpha): ExTRI2; PMID 36309209
- HLA-G: ExTRI2; PMID 26116450
- RGS8: ExTRI2; PMID 24903911
- DLEC1: ExTRI2; PMID 19156137
- SIX3: ExTRI2; PMID 32051553

Targets with no sign in the literature, given a negative sign by the database's default rules (149):
- PSMD10 (proteasome 26S subunit, non-ATPase 10): ExTRI2; PMID 30692513
- FOXO6 (forkhead box O6): ExTRI2; PMID 23754744
- FBN1 (fibrillin 1): ExTRI2; PMID 35515111
- MUC2 (mucin 2, oligomeric mucus/gel-forming): ExTRI2; PMID 17471237
- SPARC (secreted protein acidic and cysteine rich): ExTRI2; PMID 18458674
- GSTM2 (glutathione S-transferase mu 2): ExTRI2; PMID 21246532
- SYP (synaptophysin): ExTRI2; PMID 32360798
- SPINT2 (serine peptidase inhibitor, Kunitz type 2): ExTRI2; PMID 30838489
- MICA (MHC class I polypeptide-related sequence A): ExTRI2; PMID 36754452
- ITGA2 (integrin subunit alpha 2): ExTRI2; PMID 32368389
- DPYD (dihydropyrimidine dehydrogenase): ExTRI2; PMID 30226808
- CELSR3 (cadherin EGF LAG seven-pass G-type receptor 3): ExTRI2; PMID 32226501
- CADM1 (cell adhesion molecule 1): ExTRI2; PMID 36441265, 31171015, 21999220
- PTPRG (protein tyrosine phosphatase receptor type G): ExTRI2; PMID 32225105
- ACSL4 (acyl-CoA synthetase long chain family member 4): ExTRI2; PMID 37750290
- JUN (Jun proto-oncogene, AP-1 transcription factor subunit): ExTRI2; PMID 27620163
- HAND2 (heart and neural crest derivatives expressed 2): ExTRI2; PMID 37153110
- HIC1 (HIC ZBTB transcriptional repressor 1): ExTRI2; PMID 31923609
- FTO (FTO alpha-ketoglutarate dependent dioxygenase): ExTRI2; PMID 36161325
- KIR2DL3 (killer cell immunoglobulin like receptor, two Ig domains and long cytoplasmic tail 3): ExTRI2, TRRUST; PMID 19628706
- COL1A2 (collagen type I alpha 2 chain): ExTRI2; PMID 37031807
- MAPT (microtubule associated protein tau): ExTRI2; PMID 27336847
- ZCCHC10 (zinc finger CCHC-type containing 10): ExTRI2; PMID 37052262
- TWSG1 (twisted gastrulation BMP signaling modulator 1): ExTRI2; PMID 30002361
- EPAS1 (endothelial PAS domain protein 1): ExTRI2; PMID 29920222
- TFPI2 (tissue factor pathway inhibitor 2): ExTRI2; PMID 28088469
- HOXB13 (homeobox B13): ExTRI2; PMID 20454457
- PAX1 (paired box 1): ExTRI2; PMID 21999220
- RNU6-1 (RNA, U6 small nuclear 1): ExTRI2; PMID 22219193
- MIR203A (microRNA 203a): ExTRI2; PMID 28186131
- CACNA2D2 (calcium voltage-gated channel auxiliary subunit alpha2delta 2): ExTRI2; PMID 31190878
- SNHG7 (small nucleolar RNA host gene 7): ExTRI2; PMID 30853913
- SLC12A2 (solute carrier family 12 member 2): ExTRI2; PMID 38160798
- TNFRSF10D (TNF receptor superfamily member 10d): ExTRI2; PMID 24211571
- EGR1 (early growth response 1): ExTRI2; PMID 32358021
- NEUROD1 (neuronal differentiation 1): ExTRI2; PMID 30763768
- ZFP42 (ZFP42 zinc finger protein): ExTRI2; PMID 28805244
- CDKN2C (cyclin dependent kinase inhibitor 2C): ExTRI2; PMID 26454216
- PRSS3 (serine protease 3): ExTRI2; PMID 37250150
- DNM1L (dynamin 1L): ExTRI2; PMID 33836591
- ATP2A2 (ATPase sarcoplasmic/endoplasmic reticulum Ca2+ transporting 2): ExTRI2; PMID 25181347
- TUBGCP2 (tubulin gamma complex component 2): ExTRI2; PMID 36774386
- TRIM16 (tripartite motif containing 16): ExTRI2; PMID 35442568
- SREBF1 (sterol regulatory element binding transcription factor 1): ExTRI2; PMID 27144289
- MIR145 (microRNA 145): ExTRI2; PMID 28391715, 30456333, 30784922
- LEP (leptin): ExTRI2; PMID 30433796, 22442664
- SOX9 (SRY-box transcription factor 9): ExTRI2; PMID 33765505
- GABRD (gamma-aminobutyric acid type A receptor subunit delta): ExTRI2; PMID 33551813
- CNR1 (cannabinoid receptor 1): ExTRI2; PMID 25263804
- RASEF (RAS and EF-hand domain containing): ExTRI2; PMID 30845941
- SOAT1 (sterol O-acyltransferase 1): ExTRI2; PMID 23305686
- KCNQ1OT1 (KCNQ1 opposite strand/antisense transcript 1): ExTRI2; PMID 30165906
- APAF1 (apoptotic peptidase activating factor 1): ExTRI2; PMID 35723795, 15972851
- DAP (death associated protein): ExTRI2; PMID 34751409
- FBP1 (fructose-bisphosphatase 1): ExTRI2; PMID 23453623
- HIF3A (hypoxia inducible factor 3 subunit alpha): ExTRI2; PMID 37707680
- HSPB1 (heat shock protein family B (small) member 1): ExTRI2; PMID 34951099
- G6PD (glucose-6-phosphate dehydrogenase): ExTRI2; PMID 22442664
- KDM2B (lysine demethylase 2B): ExTRI2; PMID 30996097
- NXNL2 (nucleoredoxin like 2): ExTRI2; PMID 37084033
- NTRK2 (neurotrophic receptor tyrosine kinase 2): ExTRI2; PMID 29274743
- TAGLN (transgelin): ExTRI2; PMID 29182961, 37907763
- PTCHD4 (patched domain containing 4): ExTRI2; PMID 30385365
- DLK1 (delta like non-canonical Notch ligand 1): ExTRI2; PMID 23266889, 30084829
- XAGE1A (X antigen family member 1A): ExTRI2; PMID 16715135
- MYCN (MYCN proto-oncogene, bHLH transcription factor): ExTRI2; PMID 32006898
- MAT1A (methionine adenosyltransferase 1A): ExTRI2; PMID 25271158
- PHF21B (PHD finger protein 21B): ExTRI2; PMID 25454821
- ZBP1 (Z-DNA binding protein 1): ExTRI2; PMID 35803419
- MAP1LC3A (microtubule associated protein 1 light chain 3 alpha): ExTRI2; PMID 37871559
- RPS6KB1 (ribosomal protein S6 kinase B1): ExTRI2; PMID 26432159
- OLR1 (oxidized low density lipoprotein receptor 1): ExTRI2; PMID 29039510
- BAK1 (BCL2 antagonist/killer 1): ExTRI2; PMID 29581862
- POLD1 (DNA polymerase delta 1, catalytic subunit): ExTRI2; PMID 27022290
- CDH3 (cadherin 3): ExTRI2; PMID 31621118
- KEAP1 (kelch like ECH associated protein 1): ExTRI2; PMID 24525405
- PRDX2 (peroxiredoxin 2): ExTRI2; PMID 29422545
- WNT1 (Wnt family member 1): ExTRI2; PMID 34893108
- PRAP1 (proline rich acidic protein 1): ExTRI2; PMID 21167264
- EGFL7 (EGF like domain multiple 7): ExTRI2; PMID 25512445
- STC2 (stanniocalcin 2): ExTRI2; PMID 18394600
- MUC5B (mucin 5B, oligomeric mucus/gel-forming): ExTRI2; PMID 17471237
- GLIS2 (GLIS family zinc finger 2): ExTRI2; PMID 37394585
- SKP1 (S-phase kinase associated protein 1): ExTRI2; PMID 37782699
- NKD2 (NKD inhibitor of Wnt signaling pathway 2): ExTRI2; PMID 33045317
- NOTCH1 (notch receptor 1): ExTRI2; PMID 36813148, 26365178
- FKBP5 (FKBP prolyl isomerase 5): ExTRI2; PMID 22445894
- ARG2 (arginase 2): ExTRI2; PMID 23867713
- ITGA5 (integrin subunit alpha 5): ExTRI2; PMID 36669384
- HTATIP2 (HIV-1 Tat interactive protein 2): ExTRI2; PMID 25544767
- SPDEF (SAM pointed domain containing ETS transcription factor): ExTRI2; PMID 37900138
- LHCGR (luteinizing hormone/choriogonadotropin receptor): ExTRI2; PMID 16135786
- DPYSL3 (dihydropyrimidinase like 3): ExTRI2; PMID 29601651
- CSF1 (colony stimulating factor 1): ExTRI2; PMID 35664070
- IGFBP7 (insulin like growth factor binding protein 7): ExTRI2; PMID 37270777
- LIMD1 (LIM domain containing 1): ExTRI2; PMID 30078217
- SERPINB2 (serpin family B member 2): ExTRI2; PMID 16397580
- DDAH2 (DDAH family member 2, ADMA-independent): ExTRI2; PMID 24243545
- PAX5 (paired box 5): ExTRI2; PMID 37403081
- PPARA (peroxisome proliferator activated receptor alpha): ExTRI2; PMID 34362460
- MPPED2 (metallophosphoesterase domain containing 2): ExTRI2; PMID 31181813
- DMD (dystrophin): ExTRI2; PMID 19923434
- FHIT (fragile histidine triad diadenosine triphosphatase): ExTRI2; PMID 23618899, 21999220
- HMGB1 (high mobility group box 1): ExTRI2; PMID 30307477
- ASCL2 (achaete-scute family bHLH transcription factor 2): ExTRI2; PMID 10495277, 20547750
- MIR32 (microRNA 32): ExTRI2; PMID 30936995
- LAMA2 (laminin subunit alpha 2): ExTRI2; PMID 36241925
- PRKAR2A (protein kinase cAMP-dependent type II regulatory subunit alpha): ExTRI2; PMID 21296890
- KIR3DL1 (killer cell immunoglobulin like receptor, three Ig domains and long cytoplasmic tail 1): NTNU Curated; PMID 19628706
- MPRIP (myosin phosphatase Rho interacting protein): ExTRI2; PMID 28564603
- GPX4 (glutathione peroxidase 4): ExTRI2; PMID 37253602, 37871559
- NOG (noggin): ExTRI2; PMID 23754744
- SLC2A4 (solute carrier family 2 member 4): ExTRI2; PMID 18326493, 30433796
- RUNX1 (RUNX family transcription factor 1): NTNU Curated; PMID 15735013
- LHX1 (LIM homeobox 1): ExTRI2; PMID 32441560
- RAI2 (retinoic acid induced 2): ExTRI2; PMID 36276278
- SFN (stratifin): ExTRI2; PMID 25189999
- PMAIP1 (phorbol-12-myristate-13-acetate-induced protein 1): ExTRI2; PMID 18411339
- PXDN (peroxidasin): ExTRI2; PMID 30125807
- PCNT (pericentrin): ExTRI2; PMID 36774386
- TFAP2A (transcription factor AP-2 alpha): ExTRI2; PMID 37330579
- DIO3 (iodothyronine deiodinase 3): ExTRI2; PMID 23266889, 28727687
- TIMP1 (TIMP metallopeptidase inhibitor 1): ExTRI2; PMID 32150828
- RETN (resistin): ExTRI2; PMID 29925443
- CEP131 (centrosomal protein 131): ExTRI2; PMID 31068247
- GNAO1 (G protein subunit alpha o1): ExTRI2; PMID 29709639
- UHRF1 (ubiquitin like with PHD and ring finger domains 1): ExTRI2; PMID 30672294
- MMP14 (matrix metallopeptidase 14): ExTRI2; PMID 31810492
- PRKCA (protein kinase C alpha): ExTRI2; PMID 34482802
- SYN1 (synapsin I): ExTRI2; PMID 32640307
- NCAM1 (neural cell adhesion molecule 1): ExTRI2; PMID 37880732
- SLC5A5 (solute carrier family 5 member 5): ExTRI2; PMID 25378232
- AS3MT (arsenite methyltransferase): ExTRI2; PMID 32640307
- PDX1 (pancreatic and duodenal homeobox 1): ExTRI2; PMID 21779870
- SPTLC1 (serine palmitoyltransferase long chain base subunit 1): ExTRI2; PMID 23365052
- ROBO4 (roundabout guidance receptor 4): ExTRI2; PMID 37430272
- MLKL (mixed lineage kinase domain like pseudokinase): ExTRI2; PMID 37871559
- NEDD4 (NEDD4 E3 ubiquitin protein ligase): ExTRI2; PMID 37932175
- MICB (MHC class I polypeptide-related sequence B): ExTRI2; PMID 36754452
- ESRRA (estrogen related receptor alpha): ExTRI2; PMID 32855526
- YAP1 (Yes1 associated transcriptional regulator): ExTRI2; PMID 37905981
- VAV1 (vav guanine nucleotide exchange factor 1): ExTRI2; PMID 27893715
- CELF6 (CUGBP Elav-like family member 6): ExTRI2; PMID 37452042
- NOTCH3 (notch receptor 3): ExTRI2; PMID 31770532
- AXL (AXL receptor tyrosine kinase): ExTRI2; PMID 37905981
- FBLN5 (fibulin 5): ExTRI2; PMID 30305430
- NCOA4 (nuclear receptor coactivator 4): ExTRI2; PMID 37871559
- CFTR (CF transmembrane conductance regulator): ExTRI2; PMID 29415998
- FAAH (fatty acid amide hydrolase): ExTRI2; PMID 37222214

Regulator: DNMT1 (DNA methyltransferase 1)
